A biochemical reaction

Equation:
4-Nitrophenyl phosphate + H2O <=> 4-Nitrophenol + Orthophosphate

Compounds:
* H2O (C00001, H2O)
* Orthophosphate (C00009, H3PO4)
* 4-Nitrophenol (C00870, C6H5NO3)
* 4-Nitrophenyl phosphate (C03360, C6H6NO6P)

Substrate-product pairs:
* 4-Nitrophenol / 4-Nitrophenyl phosphate (RC00151)

Pathways:
* Aminobenzoate degradation (map00627)
* Microbial metabolism in diverse environments (map01120)

Name of this reaction: 4-nitrophenyl phosphate phosphohydrolase
KEGG reaction R03024

Enzymes:
* alkaline phosphatase (EC 3.1.3.1)
* acid phosphatase (EC 3.1.3.2)
* 4-nitrophenylphosphatase (EC 3.1.3.41)

Orthologs:
* 4-nitrophenyl phosphatase (K01101): budding yeast PHO13

Cross-references:
* RHEA: 21667
